TUBB3: innate immunity interactions
Curated in InnateDB. Organism: Homo sapiens.

- Cleavage reaction involving GZMK and TUBB3 (protein cleavage; GZMK as enzyme, TUBB3 as enzyme target). protease assay, T cell, T-lymphocyte cell line, PMID 19059912
- IL7R interacts with TUBB3 (physical association). anti bait coimmunoprecipitation, CD4-positive helper T cell, PMID 20167604
- TUBB3 interacts with ELAVL1 (physical association; TUBB3 rna). anti bait coimmunoprecipitation, epithelial cell, cervical cancer cell line, PMID 19322201